Artificial metabolic pathway for the de novo biosynthesis of P(3HB−co−3HP) copolymer from oil by C
De Novo Synthesis of Poly(3-hydroxybutyrate-co-3-hydroxypropionate) from Oil by Engineered Cupriavidus necator. Mengdi Li, et al. Bioengineering (Basel). 2023 Apr;10(4). PMC10135886, F2

Artificial metabolic pathway for the de novo biosynthesis of P(3HB−co−3HP) copolymer from oil by C. necator ZL1. Acc ADBC, acetyl−CoA carboxylase; mcr, malonyl−CoA reductase; pct, propionyl−CoA transferase; PhaA, β-ketothiolase; PhaB, NADPH-dependent acetoacetyl−CoA reductase; PhaC, PHA synthase; *, repeating unit.

Candidate Homo sapiens genes, from OCR of the figure and alias matching: COL1A1, ATP8A2, WDTC1, ACACA, BMS1, ACACB, LBR, NR3C2, DECR1, CALCA, UROD, APRT, MFAP1
